Organism: Bacillus subtilis subsp. subtilis str. 168
Source: Abasy Atlas

Activated targets (3):
- ptsI (BSU13910), phosphoenolpyruvate-protein phosphotransferase: weak evidence
- ptsH (BSU13900), phosphocarrier protein HPr: weak evidence
- ptsG (BSU13890), PTS system glucose-specific EIICBA component: weak evidence

Regulon: glcT regulon
Regulator gene: BSU13880, transcriptional antiterminator (BglG family)
